Effects of the probiotic cocktail on modulation of the NF-kB and JAK/STAT signaling pathways involved in the inflammatory response in bowel disease model
The effects of the probiotic cocktail on modulation of the NF-kB and JAK/STAT signaling pathways involved in the inflammatory response in bowel disease model. Shadi Aghamohammad, et al. BMC Immunol. 2022;23:8. PMC8896082, F1

The overal result of probiotic treatments in a NF-kB pathway and b JAK/STAT

Text mining of the figure suggests these Homo sapiens genes: TIRAP, MYD88, IRAK4, NOD2, JAK2, JAK3
